Mouse Ext1 PMID:10926768 PMID:15161920 PMID:15177029
GO-CAM causal activity model. Organism: Mus musculus.
Gene products: Ext1

Activities:
1. activity of Ext1 [mutant phenotype: PMID 10926768]
   is causally upstream of, positive effect (+) cell surface receptor signaling pathway [mutant phenotype: PMID 10926768] (Ihh)
2. activity of Ext1 [mutant phenotype: PMID 10926768]
   is causally upstream of or within, positive effect (+) endoderm development [mutant phenotype: PMID 10926768]
3. activity of Ext1 [mutant phenotype: PMID 10926768]
   is causally upstream of or within, positive effect (+) embryonic morphogenesis [mutant phenotype: PMID 10926768] (smaller embryos)
4. activity of Ext1 [mutant phenotype: PMID 10926768]
   is causally upstream of or within, positive effect (+) mesoderm development [mutant phenotype: PMID 10926768]
5. activity of Ext1 [mutant phenotype: PMID 10926768]
   is causally upstream of or within, positive effect (+) gastrulation [mutant phenotype: PMID 10926768]
6. activity of Ext1 [mutant phenotype: PMID 10926768, PMID 15161920, PMID 15177029]
   is causally upstream of or within, positive effect (+) heparin proteoglycan biosynthetic process [mutant phenotype: PMID 10926768, PMID 15161920, PMID 15177029]
7. activity of Ext1 [mutant phenotype: PMID 15177029]
   is causally upstream of or within, positive effect (+) cell surface receptor signaling pathway [mutant phenotype: PMID 15177029] (during endochondral ossification)
8. glycosyltransferase activity, enabled by Ext1 [mutant phenotype: PMID 10926768]